Pathway figure: Proposed model of LPS/JNK/Sp1 or Nrf1 signaling pathways in regulation of TRIM59 expression
Paper: TRIM59 expression is regulated by Sp1 and Nrf1 in LPS-activated macrophages through JNK signaling pathway. Yanying An, et al. Cell Signal. ;67:109522-109522. PMC7773022, F9
Candidate Homo sapiens genes, from OCR of the figure and alias matching: SP1, NRF1, TRIM59

Caption: A proposed model of LPS/JNK/Sp1 or Nrf1 signaling pathways in regulation of TRIM59 expression. Sp1 promotes and Nrf1 inhibits TRIM59 expressions in LPS-activated macrophages. TRIM59 expression in LPS-activated macrophages may be dependent on the JNK signaling pathway, in which phosphorylation of JNK inhibits the expression, nuclear translocation and binding to TRIM59 promoter of Sp1, whereas increases the expression, nuclear translocation and binding to TRIM59 promoter of Nrf1.
